Organism: Arabidopsis thaliana
Source: PlantGSEA

Genes (464):
AAE17, AAP2, AAP6, ABCB19, ABCG1, ABCG33, ABCG5, ABCI21, ACA1, ACL5, ACS11, ADCL, ADF4, ADS1, AGP20, AGP26, AGP30, AGP31, AIR1, AK-LYS1, APC10, APG9, APT3, APT5, ARGOS,
ARR11, AT14A, AT1G03660, AT1G04290, AT1G05310, AT1G06120, AT1G06210, AT1G07280, AT1G08340, AT1G08800, AT1G10120, AT1G11240, AT1G12330, AT1G13670, AT1G14890, AT1G21050, AT1G21400, AT1G21500, AT1G22890, AT1G23460, AT1G23720, AT1G23850, AT1G24530, AT1G25320, AT1G26290,
AT1G26450, AT1G26920, AT1G27670, AT1G29660, AT1G31050, AT1G33440, AT1G33811, AT1G36060, AT1G44760, AT1G44830, AT1G48750, AT1G49210, AT1G49470, AT1G50110, AT1G51110, AT1G51830, AT1G52140, AT1G52190, AT1G54200, AT1G54740, AT1G56020, AT1G59740, AT1G61180, AT1G61360, AT1G62500,
AT1G62770, AT1G63720, AT1G64460, AT1G64590, AT1G65000, AT1G67050, AT1G67870, AT1G68110, AT1G70100, AT1G70500, AT1G70950, AT1G72180, AT1G72490, AT1G73650, AT1G75590, AT1G76210, AT1G77640, AT1G77670, AT1G78310, AT1G78460, AT2G02170, AT2G04795, AT2G05160, AT2G07674, AT2G17630,
AT2G17880, AT2G18400, AT2G19970, AT2G21185, AT2G21560, AT2G24330, AT2G29310, AT2G29340, AT2G29670, AT2G30600, AT2G31670, AT2G33840, AT2G34300, AT2G34620, AT2G36570, AT2G36630, AT2G37030, AT2G39530, AT2G39980, AT2G40230, AT2G41050, AT2G41090, AT2G41610, AT2G41970, AT3G01450,
AT3G03040, AT3G05730, AT3G06460, AT3G06840, AT3G07350, AT3G09800, AT3G11210, AT3G11620, AT3G13845, AT3G14560, AT3G15300, AT3G15440, AT3G16660, AT3G16800, AT3G18050, AT3G18940, AT3G18960, AT3G20790, AT3G21690, AT3G23190, AT3G23880, AT3G24670, AT3G25190, AT3G25210, AT3G25930,
AT3G28550, AT3G45160, AT3G45210, AT3G46490, AT3G48550, AT3G50560, AT3G50640, AT3G51400, AT3G53250, AT3G53980, AT3G55050, AT3G55720, AT3G59480, AT3G59930, AT3G60290, AT3G61390, AT3G62160, AT3G62630, AT3G62950, AT4G00238, AT4G01590, AT4G02200, AT4G02840, AT4G07820, AT4G08310,
AT4G10060, AT4G11290, AT4G12410, AT4G15390, AT4G15660, AT4G15680, AT4G15690, AT4G15700, AT4G16670, AT4G16770, AT4G18400, AT4G18590, AT4G19410, AT4G19530, AT4G22160, AT4G24050, AT4G24430, AT4G25620, AT4G28150, AT4G28410, AT4G30460, AT4G30993, AT4G31310, AT4G33810, AT4G35150,
AT4G35720, AT4G36530, AT4G37550, AT4G39720, AT5G01210, AT5G01740, AT5G02160, AT5G02540, AT5G03180, AT5G04860, AT5G05140, AT5G05880, AT5G05960, AT5G07030, AT5G07090, AT5G08415, AT5G11600, AT5G12050, AT5G14090, AT5G14410, AT5G14470, AT5G14500, AT5G14920, AT5G15180, AT5G15740,
AT5G18470, AT5G18600, AT5G18790, AT5G18800, AT5G19890, AT5G22440, AT5G22580, AT5G22700, AT5G23840, AT5G24840, AT5G26731, AT5G27410, AT5G37790, AT5G38980, AT5G43520, AT5G44260, AT5G47800, AT5G48490, AT5G48800, AT5G49960, AT5G51670, AT5G51840, AT5G52370, AT5G52450, AT5G53830,
AT5G54980, AT5G55620, AT5G57785, AT5G59540, AT5G60400, AT5G60530, AT5G60720, AT5G62340, AT5G63180, AT5G65300, AT5G66310, ATAUX2-11, ATB2, ATBETAFRUCT4, ATC, ATL8, ATM1, ATPMEPCRB, ATTPPA, BCAT-1, BCCP2, BEE2, BEE3, BEH2, BETA-TIP,
BGAL8, BGLU33, BGLU34, BLH6, BMY3, BR6OX1, BR6OX2, BS1, CaS, CCH, CDPK6, CGA1, CHX17, CHX20, CKS, CLE2, CLE6, CLV1, COBL5, COPT2, CPA, CPD, CPUORF47, CRF10, CRK25,
CRK28, CSLB04, CXE5, CYCP2;1, CYCP3;2, CYP705A13, CYP706A7, CYP78A6, CYP96A5, DCF, DFL1, DMC1, DWF4, EBP, EEL, EFE, EMB2421, ENODL19, ENODL2, ENP, ERF9, ERS1, ERS2, EXL5, EXPA12,
FAD3, FAD5, FAP3, FAR1, FDH, FDM1, FHL, FLN1, GAMMA CAL1, GH3.3, GH9B12, GH9B8, GIK, GIL1, GSTU25, GUS3, HB-2, HB4, HB52, HBI1, HERK2, HIPP27, HKT1, HOL2, HRB1,
HRGP1, HVA22C, HVA22E, HY5, IAA1, IPP1, IQD12, iqd33, IRT3, ISA1, JKD, KAO2, KICP-02, KT1, KT2, LAC2, LEP, LGO, LHB1B1, LHCA1, LHCA2, LHCB2.2, LOV1, LP1, LPAT5,
LTA2, LTP5, LYK3, MC3, MEE59, MES10, MGL, MLP-300B, MSRB5, MTHFR2, MYB16, MYB55, MYR1, NAC007, NAS4, NIK2, NIP6;1, NRAMP1, NRT1.9, NRT2.7, OCT2, ORS1, PAP2, PAP20, PAP3,
PBP1, PETE1, PIL2, PKS1, PLP9, PMT6, PRA1.F1, PRP3, PSAF, PSAH2, PSL4, PYL7, PYR4, RABA5b, RALF1, RALFL31, RAX2, ROD1, RPT2, RR16, RR3, RTE1, RXF12, SAG21, SAHH2,
SBP3, SBT4.12, SCPL13, SEOa, SGR5, SKOR, SLAH1, SLAH3, SMO1-2, SNC4, SNL1, SOFL1, SPL3, ST4A, SULTR2;1, SWEET1, SWEET11, SYP72, TBL45, TCP15, TEM1, TET10, TIP4;1, TRI, UGT74D1,
ULT1, UNE16, UPB1, UVR3, VDAC5, WRKY22, WRKY40, XTH15, XTH16, XTH32, XTH33, XTH6, XYL1, ZIP2

Set: VERT_BRZ-COL_UP
Upregulated in BRZ Col (Table S4 PubmedID:18599455)
Collection: Literature
